Data on one enzyme class from the literature (BRENDA) (part 2 of 2)
Reaction: dibenzothiophene + 2 FMNH2 + 2 O2 = dibenzothiophene-5,5-dioxide + 2 FMN + 2 H2O

Localisation:
- soluble; Rhodococcus erythropolis [Gray 1996]

Source tissue:
- strain F.5.25.8 grows at 37-40°C; Gordonia sp. [Santos 2006]
- the strain is enriched from oil contaminated soil, in presence of dibenzothiophene as the sole sulfur source; Rhodococcus sp., Stenotrophomonas sp. [Mohamed 2015]
- cell culture (grown on dibenzothiophene as sole sulfur source); Rhodococcus erythropolis [Matsubara 2001]
- cell culture (growth on dibenzothiophene as sole sulfur source, no or poor growth of strain KA2-5-1 with benzothiophene and various alkyl benzothiophenes, overview); Rhodococcus erythropolis [Kobayashi 2000]
- cell culture (the organism can use dibenzothiophene as a sole source of sulfur for growth at 30-52°C, it can also utilize benzothiophene and thiophene as sulfur sources for growth. Range of organosulfur substrates utilized as a sole source of sulfur for growth by Mycobacterium phlei GTIS10, best is dibenzothiophene, overview); Mycolicibacterium phlei [Kayser 2002]

Variants:
- construction of a truncated mutant lacking the last eight residues of the C-terminus, the truncated mutant does not exhibit catalytic activity and primarily forms 50-kDa monomers in analytical ultracentrifugation analysis; Rhodococcus erythropolis [Zhang 2014]
- removal of the 13-bp gap between genes dszB and dszC from the dszABC operon of wild-type strain D-1 results in a 5fold increased desulfurization activity of resting Rhodococcus erythropolis cells with redesigned dsc operon, termed strain D-2; Rhodococcus erythropolis [Li 2007]
- D392N (site-directed mutagenesis, inactive mutant); Rhodococcus sp. [Liu 2014]
- F161A (site-directed mutagenesis, inactive mutant); Rhodococcus sp., Rhodococcus erythropolis [Liu 2014, Zhang 2014]
- F250A (site-directed mutagenesis,almost inactive mutant); Rhodococcus erythropolis [Zhang 2014]
- F250R (site-directed mutagenesis, inactive mutant); Rhodococcus erythropolis [Zhang 2014]
- F415A (site-directed mutagenesis, the mutant shows highly reduced activity compared to the wild-type enzyme); Rhodococcus erythropolis [Zhang 2014]
- H388F (site-directed mutagenesis, inactive mutant); Rhodococcus sp. [Liu 2014]
- H391A (site-directed mutagenesis, inactive mutant); Rhodococcus erythropolis [Zhang 2014]
- H391F (site-directed mutagenesis, inactive mutant); Rhodococcus sp. [Liu 2014]
- H92F (site-directed mutagenesis, inactive mutant); Rhodococcus sp. [Liu 2014]
- N129A (site-directed mutagenesis, inactive mutant); Rhodococcus sp., Rhodococcus erythropolis [Liu 2014, Zhang 2014]
- R282A (site-directed mutagenesis, inactive mutant); Rhodococcus sp. [Liu 2014]
- R338A (site-directed mutagenesis, inactive mutant); Rhodococcus erythropolis [Zhang 2014]
- R370A (site-directed mutagenesis, inactive mutant); Rhodococcus sp. [Liu 2014]
- S163A (site-directed mutagenesis, inactive mutant); Rhodococcus sp., Rhodococcus erythropolis [Liu 2014, Zhang 2014]
- S215A (site-directed mutagenesis, inactive mutant); Rhodococcus erythropolis [Zhang 2014]
- S417A (site-directed mutagenesis, the mutant shows reduced activity compared to the wild-type enzyme); Rhodococcus erythropolis [Zhang 2014]
- T416A (site-directed mutagenesis, the mutant shows highly reduced activity compared to the wild-type enzyme); Rhodococcus erythropolis [Zhang 2014]
- W205A (site-directed mutagenesis, inactive mutant); Rhodococcus sp., Rhodococcus erythropolis [Liu 2014, Zhang 2014]
- Y96A (site-directed mutagenesis, inactive mutant); Rhodococcus sp. [Liu 2014]
- Y96A (site-directed mutagenesis, the mutant shows reduced activity compared to the wild-type enzyme); Rhodococcus erythropolis [Zhang 2014]

Subunits:
- in the crystal, the homodimeric enzyme forms tetramers from two homodimers, overview; Rhodococcus erythropolis [Guan 2015]
- two distinct conformations occur in the flexible lid loops adjacent to the active site (residue 280-295, between helix alpha9 and alpha10), that are named open and closed state respectively, and might show the status of the free and ligand-bound DszC; Rhodococcus sp. [Liu 2014]
- x * 45000, recombinant enzyme, SDS-PAGE; Mycobacterium goodii [Li 2009]
- x * 45800, about, sequnence calculation; Paenibacillus sp. [Ishii 2000]
- homodimer (2 * 45000, recombinant enzyme, SDS-PAGE); Rhodococcus sp. [Lei 1996]
- homohexamer (6 * 45000, SDS-PAGE); Rhodococcus erythropolis [Ohshiro 2000]
- homohexamer (6 * 45000, about, recombinant enzyme, SDS-PAGE); Rhodococcus sp. [Gupta 2007]
- homotetramer (4 * 43000, SDS-PAGE); Paenibacillus sp. [Konishi 2003]
- homotetramer (4 * 44977, sequence calculation); Rhodococcus erythropolis [Gray 1996]
- homotetramer (4 * 45000, SDS-PAGE); Bacillus subtilis [Ohshiro 2005]
- homotetramer (enzyme DszC is a tightly associated homotetramer, which can be aptly described as a dimer of dimers); Rhodococcus sp. [Liu 2014]

Molecular weight:
- 180000 Da (gel filtration); Rhodococcus erythropolis [Gray 1996]
- 200000 Da (gel filtration); Paenibacillus sp., Bacillus subtilis [Konishi 2003, Ohshiro 2005]
- 250000 Da (gel filtration); Rhodococcus erythropolis [Ohshiro 2000]
- 294000 Da (recombinant enzyme, gel filtration); Rhodococcus sp. [Gupta 2007]
- 43000 Da (4 * 43000, SDS-PAGE); Paenibacillus sp. [Konishi 2003]
- 44977 Da (4 * 44977, sequence calculation); Rhodococcus erythropolis [Gray 1996]
- 45000 Da (2 * 45000, recombinant enzyme, SDS-PAGE); Rhodococcus sp. [Lei 1996]
- 45000 Da (4 * 45000, SDS-PAGE); Bacillus subtilis [Ohshiro 2005]
- 45000 Da (6 * 45000, SDS-PAGE); Rhodococcus erythropolis [Ohshiro 2000]
- 45000 Da (6 * 45000, about, recombinant enzyme, SDS-PAGE); Rhodococcus sp. [Gupta 2007]
- 45000 Da (x * 45000, recombinant enzyme, SDS-PAGE); Mycobacterium goodii [Li 2009]
- 45800 Da (x * 45800, about, sequnence calculation); Paenibacillus sp. [Ishii 2000]
- 86000 Da (recombinant enzyme, gel filtration); Rhodococcus sp. [Lei 1996]

pH optimum:
- 7; Rhodococcus sp., Rhodococcus erythropolis [Gupta 2007, Izumi 2001]
- 7 (assay at); Rhodococcus erythropolis, Mycobacterium goodii, Bacillus subtilis [Matsubara 2001, Ohshiro 2004, Ohshiro 2002, Li 2009, Ohshiro 2009, Ohshiro 2000, Park 2004]
- 7.5 (assay at); Rhodococcus erythropolis [Xi 1997, Gray 1996]
- 8; Bacillus subtilis [Ohshiro 2005]
- 9; Paenibacillus sp. [Konishi 2003]

Temperature optimum:
- 30 °C; Rhodococcus sp., Rhodococcus erythropolis [Gupta 2007, Izumi 2001]
- 30 °C (assay at); Rhodococcus erythropolis, Bacillus subtilis [Xi 1997, Ohshiro 2009, Ohshiro 2000, Gray 1996]
- 30-35 °C (assay at); Rhodococcus erythropolis [Ohshiro 2002]
- 35 °C (assay at); Rhodococcus erythropolis [Matsubara 2001]
- 37 °C (assay at); Mycobacterium goodii, Rhodococcus erythropolis [Li 2009, Park 2004]
- 37-50 °C (assay at, cell extract); Paenibacillus sp. [Ishii 2000]
- 50 °C; Bacillus subtilis [Ohshiro 2005]
- 50 °C (assay at); Mycolicibacterium phlei [Kayser 2002]
- 65 °C; Paenibacillus sp. [Konishi 2003]

Temperature range:
- 30-65 °C (activity range); Paenibacillus sp. [Konishi 2003]

pH stability:
- 8-11 (purified enzyme, stable at); Bacillus subtilis [Ohshiro 2005]

Thermal stability:
- 50 °C (purified enzyme, 30 min, 80% activity remaning); Bacillus subtilis [Ohshiro 2005]
- 65 °C (purified enzyme, retains more than 80% of its activity after exposure for 30 min); Paenibacillus sp. [Konishi 2003]
- 70 °C (purified enzyme, no activity remaining after 30 min); Paenibacillus sp. [Konishi 2003]

Crystal structure:
- purified enzyme DszC, hanging drop vapour diffusion method, using a reservoir suliton containing 30% polyethylene glycol, 0.1 M sodium citrate, pH 5.6, and 0.2 M ammonium acetate, 4°C, X-ray diffraction structure determination and analysis; Rhodococcus erythropolis [Izumi 2001]
- purified recombinant His-taged enzyme, hanging drop vapor diffusion method, mixing of 0.002 ml of 20 mg/ml protein in 20 mM Tris-HCl (pH 8.0) and 150 mM NaCl, with FMN in a 1:10 molar ratio, with 0.002 ml of reservoir solution containing 200 mM lithium sulfate, 100 mM Bis-Tris, pH 6.5, and 35% w/v PEG 3350, equilibration against 0.3 ml reservoir solution, 4°C, X-ray diffraction structure determination and analysis at 2.26 A resolution, molecular replacement using DszC structure, PDB ID 4JEK, as the search model; Rhodococcus erythropolis [Zhang 2014]
- purified recombinant His-tagged enzyme in apoform and as FMN-bound enzyme DszC, two distinct conformations occur in the loop region (residues 131-142) adjacent to the active site, sitting drop vapor diffusion method, mixing of 0.001 ml protein solution with 0.001 ml of reservoir solution consisting of 0.2 M malonate, pH 6.0, 24% w/v PEG 3350, and 50 mM NaF, at 20°C, with or without 1 mM FMN, X-ray diffraction structure determination and analysis at 2.11 A an 2.3 A resolution, respectively, Each crystal contains two tetramers in the asymmetric unit, formed by two homodimers; Rhodococcus erythropolis [Guan 2015]
- purified recombinant wild-type and selenomethionine-labeled enzymes, hanging-drop vapour-diffusion method, mixing of 10 mg/ml wild-type enzyme in 20 mM Tris-HCl, pH 8.0, 150 mM NaCl with reservoir solution containing 17.5% PEG 3350, 200 mM Bis-Tris, pH 7.5, and 200 mM ammonium sulfate, and mixing of 5 mg/ml selenomethionine-labeled enzyme in 20 mM Tris-HCl, pH 8.0, 150 mM NaCl with reservoir solution containing 25% PEG 3350, 100 mM PIPES, pH 7.0, 200 mM ammonium sulfate, 20°C, X-ray diffraction structure determination and analysis at 2.4-2.9 A resolution; Rhodococcus erythropolis [Duan 2013]
- purified recombinant wild-type, selenomethionine-labeled, and mutant enzymes, hanging drop vapor diffusion method, mixing of 15-20 mg/ml protein in 10 mM Tris-HCl, pH 8.0, and 100 mM NaCl with an equal volume of reservoir solution containing 0.2 M L2SO4, 0.1 M Bis-Tris, pH 6.5, and 23% w/v PEG 3350, at 20°C, X-ray diffraction structure determination and analysis at 1.79 A resolution, molecular replacement and modelling; Rhodococcus sp. [Liu 2014]

Cloning:
- gene bdsC, DNA and amino acid sequence determination and analysis, recombinant functional expression in Escherichia coli strain JM109, coexpression with a flavin reductase Frb, encoded by gene frb, UniProt ID Q75V96. Coexpression of frb with the DBT-desulfurization genes (bdsABC) from Bacillus subtilis strain WU-S2B is critical for high DBT-desulfurizing ability over a wide temperature range of 20-55°C, coexpression screening using indigo production as selective indication; Bacillus subtilis [Furuya 2004]
- gene bdsC, recombinant expression in Escherichia coli strain BL21(DE3)/pET21-a/bdsC; Bacillus subtilis [Ohshiro 2009]
- gene bdsC, recombinant overexpression in Escherichia coli; Bacillus subtilis [Ohshiro 2005]
- gene dszC; Rhodococcus sp., Stenotrophomonas sp. [Mohamed 2015]
- gene dszC, cloning from dszABC operon, DNA and amino acid sequence determination and analysis, sequence comparisons, phylogenetic analysis; Rhodococcus sp. [Akhtar 2015]
- gene dszC, cloning from strain DS-3, recombinant expression of N-terminally His-tagged enzyme in Escherichia coli strain BL21(DE3) and of selenomethionine-labeled enzyme in Escherichia coli strain B834(DE3); Rhodococcus erythropolis [Duan 2013]
- gene dszC, DNA and amino acid sequence determination and analysis, cloning and recombinant expression in Escherichia coli strain JM109; Rhodococcus erythropolis [Kobayashi 2000]
- gene dszC, DNA and amino acid sequence determination and analysis, sequence comparison, recombinant expression of His-tagged enzyme in Escherichia coli strain DH5alpha; Mycolicibacterium phlei [Kayser 2002]
- gene dszC, functional recombinant enzyme expression in Thermus thermophilus strain HB27; Rhodococcus erythropolis [Park 2004]
- gene dszC, overexpression of wild-type and mutant enzymes in Escherichia coli strain BL21(DE3); Rhodococcus sp. [Liu 2014]
- gene dszC, phylogenetic analysis, recombinant expression in Escherichia coli strain BL21(DE3); Mycobacterium goodii [Li 2009]
- gene dszC, recombinant expression in Escherichia coli strain BL21(DE3); Rhodococcus sp. [Gupta 2007]
- gene dszC, recombinant expression of His-tagged enzyme in Escherichia coli strain Rosetta(DE3); Rhodococcus erythropolis [Guan 2015]
- gene dszC, recombinant expression of the complete dszABC operon, revealing that the ratio of mRNA quantity of dszA, dszB, and dszC is 11:3.3:1, the expression level of dszB is far lower than that of dszC. The termination codon of dszA and the initiation codon of dszB overlap, whereas there is a 13-bp gap between genes dszB and dszC. Quantitative analysis of dsz operon transcription by real-time PCR; Rhodococcus erythropolis [Li 2007]
- gene dszC, sequence comparisons, recombinant expression of N-terminally His-tagged enzyme in Escherichia coli strain BL21(DE3); Rhodococcus erythropolis [Zhang 2014]
- gene sox/dszC, overexpression in Escherichia coli strain BL21; Rhodococcus sp. [Lei 1996]
- gene tdsC, DNA and amino acid sequence determination and analysis, sequence comparisons, phylogenetic analysis, recombinant expression in Escherichia coli, coexpression with genes tdsC and tdsB, leading to established thermophilic desulfurization of dibenzothiophene in Escherichia coli host, an Escherichia coli oxidoreductase can be functionally coupled with the monooxygenases of a gram-positive thermophile; Paenibacillus sp. [Ishii 2000]

Purification:
- native enzyme 116fold from strain All-2 by two different steps of anion exchange chromatography and dialysis, followed by hydrophobic interaction and hydroxyapatite chromatography; Paenibacillus sp. [Konishi 2003]
- native enzyme 19.2fold from strain WU-S2B by two different steps of anion exchange chromatography and one step of hydrophobic interaction chromatography, recombinant enzyme from Escherichia coli 4.5fold to homogeneity by anion exchange and hydrophobic interaction chromatography; Bacillus subtilis [Ohshiro 2005]
- native enzyme 24fold to homogeneity from strain D-1 by ammonium sulfate fractionation, anion exchange chromatography, hydrophobic interaction chromatography, and another different step of anion exchange chromatography, followed by gel filtration; Rhodococcus erythropolis [Ohshiro 2000]
- native enzyme from strain IGTS8 by dye ligand affinity chromatography, dialysis, and hydrophobic interaction chromatography, followed by gel filtration; Rhodococcus erythropolis [Gray 1996]
- native enzyme to homogeneity by hydrophobic interaction and anion exchange chromatography. and gel filtration; Rhodococcus erythropolis [Izumi 2001]
- recombinant enzyme 39fold from Escherichia coli strain BL21(DE3) by affinity chromatography; Rhodococcus sp. [Gupta 2007]
- recombinant enzyme from Escherichia coli strain BL21 by anion exchange and hydrophobic interaction chromatography, followed by dialysis; Rhodococcus sp. [Lei 1996]
- recombinant enzyme from Escherichia coli strain BL21(DE3); Mycobacterium goodii [Li 2009]
- recombinant His-tagged enzyme from Escherichia coli strain DH5alpha by nickel affinty chromatography; Mycolicibacterium phlei [Kayser 2002]
- recombinant His-tagged enzyme from Escherichia coli strain Rosetta(DE3) by nickel affinity and anion exchange chromatography, followed by ultrafiltration; Rhodococcus erythropolis [Guan 2015]
- recombinant N-terminally His-tagged enzyme from Escherichia coli strain BL21(DE3) by nickel affinity and anion exchange chromatography, and gel filtration; Rhodococcus erythropolis [Zhang 2014]
- recombinant N-terminally His-tagged enzyms from Escherichia coli strain by nickel affinity and anion exchange chromatography, and gel filtration; Rhodococcus erythropolis [Duan 2013]
- recombinant wild-type, selenomethionine-labeled, and mutant enzymes from Escherichia coli strain BL21(DE3) by nickel affinity and anion exchange chromatography, and gel filtration; Rhodococcus sp. [Liu 2014]

Enzyme: EC 1.14.14.21: dibenzothiophene monooxygenase.
Names used:
- BdsC; Bacillus subtilis [Ohshiro 2009, Ohshiro 2005]
- benzothiophene monooxygenase; Paenibacillus sp. [Konishi 2003]
- BT monooxygenase; Paenibacillus sp. [Konishi 2003]
- cofactor-requiring dibenzothiophene monooxygenase; Rhodococcus erythropolis [Park 2004]
- DBT monooxygenase; Rhodococcus erythropolis, Mycolicibacterium phlei, Paenibacillus sp., Bacillus subtilis, Mycobacterium goodii, Rhodococcus sp. [Matsubara 2001, Ohshiro 2004, Ohshiro 2002, Kayser 2002, Konishi 2003, Furuya 2004, Li 2009, Ohshiro 2000, Gupta 2007, Guan 2015, Ohshiro 2005, Izumi 2001, Liu 2014, Zhang 2014]
- DBT-MO; Rhodococcus erythropolis [Gray 1996]
- DBT-monooxygenase; Rhodococcus erythropolis [Gray 1996]
- dibenzothiophene monooxygenase; Rhodococcus erythropolis, Paenibacillus sp., Bacillus subtilis, Mycobacterium goodii, Rhodococcus sp. [Ohshiro 2004, Duan 2013, Konishi 2003, Furuya 2004, Li 2009, Ohshiro 2009, Gupta 2007, Park 2004, Izumi 2001, Liu 2014]
- dszC; Rhodococcus erythropolis, Mycobacterium goodii, Rhodococcus sp. [Matsubara 2001, Ohshiro 2004, Duan 2013, Ohshiro 2002, Li 2009, Li 2007, Ohshiro 2000, Gupta 2007, Akhtar 2015, Guan 2015, Lei 1996, Park 2004, Izumi 2001, Gray 1996, Liu 2014, Zhang 2014]
- TdsC; Paenibacillus sp. [Konishi 2003]

References:
[Matsubara 2001] Matsubara, T.; Ohshiro, T.; Nishina, Y.; Izumi, Y. Purification, characterization, and overexpression of flavin reductase involved in dibenzothiophene desulfurization by Rhodococcus erythropolis D-1 (2001), Appl. Environ. Microbiol., 67, 1179-1184.
[Ohshiro 2004] Ohshiro, T.; Yamada, H.; Shimoda, T.; Matsubara, T.; Izumi, Y. Thermostable flavin reductase that couples with dibenzothiophene monooxygenase, from thermophilic Bacillus sp. DSM411: purification, characterization, and gene cloning (2004), Biosci. Biotechnol. Biochem., 68, 1712-1721.
[Duan 2013] Duan, X.; Zhang, L.; Zhou, D.; Ji, K.; Ma, T.; Shui, W.; Li, G.; Li, X. Crystallization and preliminary structural analysis of dibenzothiophene monooxygenase (DszC) from Rhodococcus erythropolis (2013), Acta Crystallogr. Sect. F, 69, 597-601.
[Ohshiro 2002] Ohshiro, T.; Aoi, Y.; Torii, K.; Izumi, Y. Flavin reductase coupling with two monooxygenases involved in dibenzothiophene desulfurization: purification and characterization from a non-desulfurizing bacterium, Paenibacillus polymyxa A-1 (2002), Appl. Microbiol. Biotechnol., 59, 649-657.
[Kayser 2002] Kayser, K.J.; Cleveland, L.; Park, H.S.; Kwak, J.H.; Kolhatkar, A.; Kilbane, J.J. Isolation and characterization of a moderate thermophile, Mycobacterium phlei GTIS10, capable of dibenzothiophene desulfurization (2002), Appl. Microbiol. Biotechnol., 59, 737-745.
[Konishi 2003] Konishi, J.; Ishii, Y.; Onaka, T.; Maruhashi, K. Purification and characterization of the monooxygenase catalyzing sulfur-atom specific oxidation of dibenzothiophene and benzothiophene from the thermophilic bacterium Paenibacillus sp. strain A11-2 (2003), Appl. Microbiol. Biotechnol., 60, 128-133.
[Santos 2006] Santos, S.C.; Alviano, D.S.; Alviano, C.S.; Padula, M.; Leitao, A.C.; Martins, O.B.; Ribeiro, C.M.; Sassaki, M.Y.; Matta, C.P.; Bevilaqua, J.; Sebastian, G.V.; Seldin, L. Characterization of Gordonia sp. strain F.5.25.8 capable of dibenzothiophene desulfurization and carbazole utilization (2006), Appl. Microbiol. Biotechnol., 71, 355-362.
[Xi 1997] Xi, L.; Squires, C.H.; Monticello, D.J.; Childs, J.D. A flavin reductase stimulates DszA and DszC proteins of Rhodococcus erythropolis IGTS8 in vitro (1997), Biochem. Biophys. Res. Commun., 230, 73-75.
[Ishii 2000] Ishii, Y.; Konishi, J.; Okada, H.; Hirasawa, K.; Onaka, T.; Suzuki, M. Operon structure and functional analysis of the genes encoding thermophilic desulfurizing enzymes of Paenibacillus sp. A11-2 (2000), Biochem. Biophys. Res. Commun., 270, 81-88.
[Furuya 2004] Furuya, T.; Takahashi, S.; Ishii, Y.; Kino, K.; Kirimura, K. Cloning of a gene encoding flavin reductase coupling with dibenzothiophene monooxygenase through coexpression screening using indigo production as selective indication (2004), Biochem. Biophys. Res. Commun., 313, 570-575.
[Li 2009] Li, J.; Feng, J.; Li, Q.; Ma, C.; Yu, B.; Gao, C.; Wu, G.; Xu, P. Both FMNH2 and FADH2 can be utilized by the dibenzothiophene monooxygenase from a desulfurizing bacterium Mycobacterium goodii X7B (2009), Biores. Technol., 100, 2594-2599.
[Li 2007] Li, G.Q.; Ma, T.; Li, S.S.; Li, H.; Liang, F.L.; Liu, R.L. Improvement of dibenzothiophene desulfurization activity by removing the gene overlap in the dsz operon (2007), Biosci. Biotechnol. Biochem., 71, 849-854.
[Ohshiro 2009] Ohshiro, T.; Nakura, S.; Ishii, Y.; Kino, K.; Kirimura, K.; Izumi, Y. Novel reactivity of dibenzothiophene monooxygenase from Bacillus subtilis WU-S2B (2009), Biosci. Biotechnol. Biochem., 73, 2128-2130.
[Ohshiro 2000] Ohshiro, T.; Izumi, Y. Purification, characterization and crystallization of enzymes for dibenzothiophene desulfurization (2000), Bioseparation, 9, 185-188.
[Gupta 2007] Gupta, N.; Adhikari, D.K.; Stobdan, T.; Roychoudhury, P.K.; Deb, J.K. Purification of dibenzothiophene monooxygenase from a recombinant Escherichia coli (2007), Biotechnol. Lett., 29, 1465-1468.
[Akhtar 2015] Akhtar, N.; Ghauri, M.; Anwar, M.; Heaphy, S. Phylogenetic characterization and novelty of organic sulphur metabolizing genes of Rhodococcus spp. (Eu-32) (2015), Biotechnol. Lett., 37, 837-847.
[Guan 2015] Guan, L.J.; Lee, W.C.; Wang, S.; Ohshiro, T.; Izumi, Y.; Ohtsuka, J.; Tanokura, M. Crystal structures of apo-DszC and FMN-bound DszC from Rhodococcus erythropolis D-1 (2015), FEBS J., 282, 3126-3135.
[Kobayashi 2000] Kobayashi, M.; Onaka, T.; Ishii, Y.; Konishi, J.; Takaki, M.; Okada, H.; Ohta, Y.; Koizumi, K.; Suzuki, M. Desulfurization of alkylated forms of both dibenzothiophene and benzothiophene by a single bacterial strain (2000), FEMS Microbiol. Lett., 187, 123-126.
[Mohamed 2015] Mohamed, M.El-S.; Al-Yacoub, Z.H.; Vedakumar, J.V. Biocatalytic desulfurization of thiophenic compounds and crude oil by newly isolated bacteria (2015), Front. Microbiol., 6, 112.
[Lei 1996] Lei, B.; Tu, S.C. Gene overexpression, purification, and identification of a desulfurization enzyme from Rhodococcus sp. strain IGTS8 as a sulfide/sulfoxide monooxygenase (1996), J. Bacteriol., 178, 5699-5705.
[Ohshiro 2005] Ohshiro, T.; Ishii, Y.; Matsubara, T.; Ueda, K.; Izumi, Y.; Kino, K.; Kirimura, K. Dibenzothiophene desulfurizing enzymes from moderately thermophilic bacterium Bacillus subtilis WU-S2B: purification, characterization and overexpression (2005), J. Biosci. Bioeng., 100, 266-273.
[Park 2004] Park, H.S.; Kayser, K.J.; Kwak, J.H.; Kilbane, J.J. Heterologous gene expression in Thermus thermophilus: beta-galactosidase, dibenzothiophene monooxygenase, PNB carboxy esterase, 2-aminobiphenyl-2,3-diol dioxygenase, and chloramphenicol acetyl transferase (2004), J. Ind. Microbiol. Biotechnol., 31, 189-197.
[Izumi 2001] Izumi, Y.; Ohshiro, T. Purification and characterization of enzymes involved in desulfurization of dibezothiophene in fossil fuels (2001), J. Mol. Catal. B, 11, 1061-1064.
[Gray 1996] Gray, K.A.; Pogrebinsky, O.S.; Mrachko, G.T.; Xi, L.; Monticello, D.J.; Squires, C.H. Molecular mechanisms of biocatalytic desulfurization of fossil fuels (1996), Nat. Biotechnol., 14, 1705-1709.
[Liu 2014] Liu, S.; Zhang, C.; Su, T.; Wei, T.; Zhu, D.; Wang, K.; Huang, Y.; Dong, Y.; Yin, K.; Xu, S.; Xu, P.; Gu, L. Crystal structure of DszC from Rhodococcus sp. XP at 1.79 A (2014), Proteins, 82, 1708-1720.
[Zhang 2014] Zhang, L.; Duan, X.; Zhou, D.; Dong, Z.; Ji, K.; Meng, W.; Li, G.; Li, X.; Yang, H.; Ma, T.; Rao, Z. Structural insights into the stabilization of active, tetrameric DszC by its C-terminus (2014), Proteins, 82, 2733-2743.